Reaction: H2O + D-Glucurono-3,6-lactone <-> D-Glucuronate (SABIO-RK)

Rattus norvegicus: uronolactonase (EC 3.1.1.19). Source: Aldono- and uronolactonases of animal tissues (PMID 13587494).
  - H2O + D-Glucurono-3,6-lactone => D-Glucuronate; tissue liver; rate law Michaelis-Menten; pH 7.55, 25 °C; concentration(D-Glucurono-3,6-lactone) 0.01 to 0.1 M, Km(D-Glucurono-3,6-lactone) 0.008 M
Rattus norvegicus: uronolactonase (EC 3.1.1.19). Source: Further studies on microsomal lactonase (PMID 14454534).
  - D-Glucurono-3,6-lactone + H2O => D-Glucuronate; tissue liver; activated by Mg2+; rate law Michaelis-Menten; pH 7.2, 37 °C; Km(D-Glucurono-3,6-lactone) 0.0178 M, concentration(D-Glucurono-3,6-lactone) 0 to 0.01 M, concentration(Mg2+) 0.000333 M